L-proline biosynthesis I (from L-glutamate)

Organism: Arabidopsis thaliana
Source: AraCyc PMN 17

Reaction steps:
1. L-glutamate + ATP => γ-L-glutamyl 5-phosphate + ADP (EC 2.7.2.11; GLUTKIN-RXN)
   enzyme: d1-pyrroline-5-carboxylate synthase B, encoded by AT3G55610; evidence: PMID 9351242
2. γ-L-glutamyl 5-phosphate + NADPH + H+ => L-glutamate 5-semialdehyde + phosphate + NADP+ (EC 1.2.1.41; GLUTSEMIALDEHYDROG-RXN)
   enzyme: glutamate-5-semialdehyde dehydrogenase, encoded by P5CS1 (AT2G39800); evidence: PMID 1384052, 7657626, 9351242, 15032841. Note: The mothbean delta1-pyrroline-5-carboxylate synthetase (P5CS) has both gamma-glutamyl kinase and glutamic-gamma-semialdehyde dehydrogenase activities. The two enzymatic domains correspond to the ProB and ProA proteins of Escherichia coli. The gamma-glutamyl kinase activity of the mothbean P5CS is 50% inhibited by 6 mM proline. The E.coli gamma-glutamyl kinase (ProB) is 30 times more sensitive to proline feedback regulation, which showed a 50% inhibition at 0.2 mM proline [PMID 1384052]. A point mutation that changed the residue 129 of the mothbean P5CS from alanine to phenylalanine significantly reduced the proline feedback inhibition [PMID 7657626]. There are two P5CS genes in the Arabidopsis genome. Both genes are induced by drought, salt and ABA. The two genes are however differentially regulated at tissue level. The AtP5CS1 gene is expressed in non-dividing mature tissues, whereas, the AtP5CS2 gene is mainly expressed in dividing tissues [PMID 9351242]. There are two P5CS genes in Medicago. Measurement of transcripts level of the two genes under normal and salt-stressed conditions indicated that P5CS1 is the housekeeping isoform and that P5CS2 is a stress-specific isoform [PMID 15032841].
   enzyme: d1-pyrroline-5-carboxylate synthase B, encoded by AT3G55610; evidence: PMID 9351242
3. L-glutamate 5-semialdehyde <=> H+ + H2O + (S)-1-pyrroline-5-carboxylate (SPONTPRO-RXN; spontaneous)
4. (S)-1-pyrroline-5-carboxylate + NAD(P)H + 2 H+ => L-proline + NAD(P)+ (EC 1.5.1.2; PYRROLINECARBREDUCT-RXN)
   enzyme: pyrroline-5-carboxylate reductase, encoded by P5C1 (AT5G14800); evidence: PMID 8022935. Note: The Arabidopsis P5C1 gene was expressed in an E. coli Pro auxotroph, ATCC No. 33475, that lacks a functional P5C reductase. It was shown to complement this strain and therefore encodes a functional pyrroline-5-carboxylate (P5C) reductase [PMID 8022935].

Genes (3): P5CS2, P5CS1, P5CR

Identifier: PROSYN-PWY
Pathway class: L-proline Biosynthesis
Linked pathways: L-glutamate -> L-glutamate Biosynthesis
References: PMID 1384052, 12602867, 8022935, 9576796, 8103048, 15032841

Summary:
Supporting evidence for this pathway in Arabidopsis thaliana col: Enzyme(s) that catalyzes one or more of the key reactions in this pathway were predicted in Arabidopsis thaliana col. Summary from MetaCyc: This universal L-proline biosynthesis pathway is found in organisms ranging from bacteria to Homo sapiens, although the input to the pathway, L-glutamate, is formed by different means in different organisms. For example, in mammals, L-glutamate is formed in the mitochondrial matrix by an NAD(P)+-dependent glutamate dehydrogenase (EC 1.4.1.3) and transported to the cytoplasm, where the rest of the reactions occur, while in bacteria glutamate is formed by a NADP+-dependent enzyme (EC 1.4.1.4). The first two enzymes, EC 2.7.2.11 and EC 1.2.1.41, catalyze the formation of L-glutamate 5-semialdehyde, which rearranges spontaneously to form (S)-1-pyrroline-5-carboxylate. In higher plants these two reactions are catalyzed by a single bi-functional enzyme in a single reaction [PMID 1384052]. (S)-1-pyrroline-5-carboxylate is converted to L-proline in a single step, catalyzed by EC 1.5.1.2. In addition to being a major constituent of proteins, proline also acts as an osmotic protectant in bacteria, plants and animals that are under osmotic stress. Abscisic acid (ABA) and salt stress stimulate proline biosynthesis in plants [PMID 12602867]. In Arabidopsis, proline can account for up to 20% of the free amino acid pool after salt stress [PMID 8022935]. In young Arabidopsis plants, both the ornithine (L-proline biosynthesis III (from L-ornithine)) and the glutamate pathways contribute to the increase of proline level during osmotic stress, whereas in adult plants only the glutamate pathway plays an important role in proline accumulation [PMID 9576796]. The glutamate pathway was also shown to be the major contributor in proline accumulation upon osmotic stress in salt-stressed month bean plants [PMID 8103048]. In Medicago, on the other hand, both the ornithine and the glutamate pathways contribute to the osmotic stress-induced proline accumulation [PMID 15032841].
